MIBiG BGC0002172: fusatrixin, fusapentaxin, fusaoctaxin A

Organism: Fusarium graminearum PH-1 (NCBI taxon 229533)
Biosynthetic class: NRPS, Type I
Locus: CM000576.1, positions 6023471-6078385
Annotation: completeness unknown, quality questionable.

Compounds
- fusatrixin
- fusapentaxin
- fusaoctaxin A: SMILES CC[C@H](C)[C@@H](CC(=O)[C@H](C)NC(=O)CCCN)C(=O)N[C@H](CO)C(=O)N[C@@H](C(=O)N[C@H](CO)C(=O)N[C@H](CC(C)C)C(=O)N[C@H](CO)CC(C)C)C(C)C; database ids npatlas:NPA032876

Assembly line
Modules named Unk have no recorded position, so they may be out of order or listed twice.
Module Unk01 on FGSG_13878 (NRPS type1): adenylation
Module Unk02 on FGSG_13878 (NRPS type1): adenylation selecting alanine [Structure-based inference [PMID 31100892]]
Module Unk03 on FGSG_13878 (NRPS type1): adenylation selecting isoleucine [Structure-based inference [PMID 31100892]]
Module Unk04 on FGSG_13878 (NRPS type1): adenylation selecting serine [Structure-based inference [PMID 31100892]]
Module Unk05 on FGSG_13878 (NRPS type1): adenylation selecting valine [Structure-based inference [PMID 31100892]]
Module Unk06 on FGSG_13878 (NRPS type1): adenylation selecting serine [Structure-based inference [PMID 31100892]]
Module Unk07 on FGSG_13878 (NRPS type1): adenylation selecting leucine [Structure-based inference [PMID 31100892]]
Module Unk08 on FGSG_13878 (NRPS type1): adenylation selecting leucine [Structure-based inference [PMID 31100892]]
Module Unk09 on FGSG_10990 (NRPS type1): adenylation selecting 4-aminobutyric acid [Structure-based inference; Homology]

Genes, in cluster order
- FGSG_10995 (ESU17753.1): hypothetical protein. predicted role: transport
- FGSG_10994 (ESU17754.1): hypothetical protein
- FGSG_10993 (ESU17755.1): hypothetical protein. predicted role: biosynthetic, additional; domain order Aminotran_5
- FGSG_10992 (ESU17756.1): hypothetical protein
- FGSG_10991 (ESU17757.1): hypothetical protein. predicted role: biosynthetic, additional; domains p450
- FGSG_10990 (ESU17758.1): hypothetical protein. predicted role: biosynthetic; domain order AMP-binding - PCP
- FGSG_10989 (ESU17759.1): hypothetical protein. predicted role: biosynthetic, additional; domain order PKS_KR
- FGSG_13878 (ESU17760.1): hypothetical protein. predicted role: biosynthetic; domain order AMP-binding - Condensation_DCL - AMP-binding - PCP - Condensation_DCL - AMP-binding - PCP - Epimerization - Condensation_DCL - AMP-binding - PP-binding - Epimerization - Condensation_DCL - AMP-binding - PCP - Epimerization - Condensation_DCL - AMP-binding - PCP - Epimerization - Condensation_DCL - AMP-binding - PP-binding - Epimerization - Condensation_DCL - AMP-binding - NAD_binding_4

References: PMID 31100892, PMID 30804501